Hippo signaling pathway components in mammals
Factors Affecting the Success of Ovum Pick-Up, In Vitro Production and Cryopreservation of Embryos in Cattle. Farzaneh Salek, et al. Animals (Basel). 2025 Feb;15(3). PMC11815730, F3

Hippo signaling pathway components in mammals. The Hippo signaling pathway has a crucial role in regulating cell proliferation, apoptosis, and organ size. When the pathway is active, upstream signals trigger phosphorylation (P) of MST1/MST2 kinases. SAV1 functions as a scaffold protein, forming a complex with MST1/2 kinases. This interaction facilitates phosphorylation and activation of LATS1/2 kinases. MOB1A/B function as co-factors for LATS1/2 kinases; they form a complex with LATS1/2, enhancing phosphorylation and activation of YAP/TAZ proteins, which leads to YAP/TAZ retention in the cytoplasm or their degradation. As a result, YAP/TAZ cannot enter the nucleus or promote gene expression related to cell growth. However, when the pathway is inactive, YAP/TAZ are unphosphorylated, translocate to the nucleus, and activate TEAD, promoting expression of genes necessary for cellular growth and migration. MST1/2: mammalian ste20-like kinase; LATS1/2: large tumor suppressor kinase; SAV1: scaffold protein Salvador; YAP: Yes-associated protein; TAZ: transcriptional co-activator with PDZ-binding motif; TEAD: TEA domain family member; and P: phosphorylation. Created with BioRender.com

Candidate Homo sapiens genes, from OCR of the figure and alias matching: MST1, SAV1, LATS2, LATS1, YAP1, TEAD4
